Organism: Saccharomyces cerevisiae S288C
Source: Gene Ontology annotations (SGD)

Targets (3):
- SRL3 (S000001799), DNA-binding protein SRL3: target of cyclin-dependent protein serine/threonine kinase activity, direct assay, during or as part of protein destabilization, PMID 38233717; target of cyclin-dependent protein serine/threonine kinase activity, mutant phenotype, during or as part of protein destabilization, PMID 38233717
- PHO4 (S000001930), phosphate-sensing transcription factor PHO4: target of cyclin-dependent protein serine/threonine kinase activity, mutant phenotype, PMID 9593297
- PCL9 (S000002338), Pcl9p: target of cyclin-dependent protein serine/threonine kinase activity, mutant phenotype, PMID 9593297

Protein: PHO85
Regulator gene: S000005952, cyclin-dependent serine/threonine-protein kinase PHO85
